3,7-dioxolanosta-8,24-dien-26-oic acid
Homo sapiens, Comparative Toxicogenomics Database, MeSH C584306

3,7-dioxolanosta-8,24-dien-26-oic acid results in decreased phosphorylation of protein:
- AKT1, MTOR (PMID 31874162)

3,7-dioxolanosta-8,24-dien-26-oic acid results in increased expression of protein:
- BAX, BECN1 (PMID 31874162)

3,7-dioxolanosta-8,24-dien-26-oic acid results in increased cleavage of protein:
- CASP3, PARP1 (PMID 31874162)

3,7-dioxolanosta-8,24-dien-26-oic acid results in decreased expression of protein:
- BCL2 (PMID 31874162)

3,7-dioxolanosta-8,24-dien-26-oic acid results in increased expression of protein modified form:
- MAP1LC3B (PMID 31874162)

Interactions in context:
- AKT1 protein inhibits the reaction [3,7-dioxolanosta-8,24-dien-26-oic acid results in decreased phosphorylation of MTOR protein] (PMID 31874162)
- AKT1 protein inhibits the reaction [3,7-dioxolanosta-8,24-dien-26-oic acid results in increased cleavage of CASP3 protein] (PMID 31874162)
- AKT1 protein inhibits the reaction [3,7-dioxolanosta-8,24-dien-26-oic acid results in increased cleavage of PARP1 protein] (PMID 31874162)
- AKT1 protein inhibits the reaction [3,7-dioxolanosta-8,24-dien-26-oic acid results in increased expression of BECN1 protein] (PMID 31874162)
- AKT1 protein inhibits the reaction [3,7-dioxolanosta-8,24-dien-26-oic acid results in increased expression of MAP1LC3B protein modified form] (PMID 31874162)
- 3-methyladenine inhibits the reaction [3,7-dioxolanosta-8,24-dien-26-oic acid results in increased cleavage of PARP1 protein] (PMID 31874162)

Effects on cell and tissue processes:
- 3,7-dioxolanosta-8,24-dien-26-oic acid results in increased apoptotic process, in A549 Cells (PMID 31874162)
- 3,7-dioxolanosta-8,24-dien-26-oic acid results in increased apoptotic process, in Lung, Cell Line, Tumor (PMID 31874162)
- 3-methyladenine inhibits the reaction [3,7-dioxolanosta-8,24-dien-26-oic acid results in increased apoptotic process], in A549 Cells (PMID 31874162)
- 3-methyladenine inhibits the reaction [3,7-dioxolanosta-8,24-dien-26-oic acid results in increased apoptotic process], in Lung, Cell Line, Tumor (PMID 31874162)
- AKT1 protein inhibits the reaction [3,7-dioxolanosta-8,24-dien-26-oic acid results in increased apoptotic process], in A549 Cells (PMID 31874162)
- AKT1 protein inhibits the reaction [3,7-dioxolanosta-8,24-dien-26-oic acid results in increased apoptotic process], in Lung, Cell Line, Tumor (PMID 31874162)
- 3,7-dioxolanosta-8,24-dien-26-oic acid results in increased autolysosome, in A549 Cells (PMID 31874162)
- 3,7-dioxolanosta-8,24-dien-26-oic acid results in increased autolysosome, in Lung, Cell Line, Tumor (PMID 31874162)
- 3,7-dioxolanosta-8,24-dien-26-oic acid results in increased autophagosome assembly, in A549 Cells (PMID 31874162)
- 3,7-dioxolanosta-8,24-dien-26-oic acid results in increased autophagosome assembly, in Lung, Cell Line, Tumor (PMID 31874162)
- 3,7-dioxolanosta-8,24-dien-26-oic acid results in increased autophagy, in A549 Cells (PMID 31874162)
- 3,7-dioxolanosta-8,24-dien-26-oic acid results in increased autophagy, in Lung, Cell Line, Tumor (PMID 31874162)
- 3-methyladenine inhibits the reaction [3,7-dioxolanosta-8,24-dien-26-oic acid results in increased autophagy], in A549 Cells (PMID 31874162)
- 3-methyladenine inhibits the reaction [3,7-dioxolanosta-8,24-dien-26-oic acid results in increased autophagy], in Lung, Cell Line, Tumor (PMID 31874162)
- 3,7-dioxolanosta-8,24-dien-26-oic acid results in decreased cell population proliferation, in A549 Cells (PMID 31874162)
- 3,7-dioxolanosta-8,24-dien-26-oic acid results in decreased cell population proliferation, in Lung, Cell Line, Tumor (PMID 31874162)
- 3,7-dioxolanosta-8,24-dien-26-oic acid results in decreased cellular metabolic process, in A549 Cells (PMID 31874162)
- 3,7-dioxolanosta-8,24-dien-26-oic acid results in decreased cellular metabolic process, in Lung, Cell Line, Tumor (PMID 31874162)
